A mathematical model


Rules and equations
- d(V_membrane)/dt = (-(i_Na + i_NaP + i_K + i_leak + i_T_LVA_calcium_current + i_N_N_HVA_calcium_current + i_P_P_HVA_calcium_current + i_SK + i_A + i_H) + i_app) / C
- d(h_sodium_current_h_gate)/dt = (h_infinity_sodium_current_h_gate - h_sodium_current_h_gate) / tau_h_sodium_current_h_gate
- d(m_sodium_current_m_gate)/dt = (m_infinity_sodium_current_m_gate - m_sodium_current_m_gate) / tau_m_sodium_current_m_gate
- d(h_persistent_sodium_current_h_gate)/dt = (h_infinity_persistent_sodium_current_h_gate - h_persistent_sodium_current_h_gate) / tau_h_persistent_sodium_current_h_gate
- d(m_persistent_sodium_current_m_gate)/dt = (m_infinity_persistent_sodium_current_m_gate - m_persistent_sodium_current_m_gate) / tau_m_persistent_sodium_current_m_gate
- d(n)/dt = (n_infinity - n) / tau_n
- d(m_LVA_calcium_current_m_gate)/dt = (m_infinity_LVA_calcium_current_m_gate - m_LVA_calcium_current_m_gate) / tau_m_LVA_calcium_current_m_gate
- d(h_LVA_calcium_current_h_gate)/dt = (h_infinity_LVA_calcium_current_h_gate - h_LVA_calcium_current_h_gate) / tau_h_LVA_calcium_current_h_gate
- d(m_N_HVA_calcium_current_m_gate)/dt = (m_infinity_N_HVA_calcium_current_m_gate - m_N_HVA_calcium_current_m_gate) / tau_m_N_HVA_calcium_current_m_gate
- d(h_N_HVA_calcium_current_h_gate)/dt = (h_infinity_N_HVA_calcium_current_h_gate - h_N_HVA_calcium_current_h_gate) / tau_h_N_HVA_calcium_current_h_gate
- d(m_P_HVA_calcium_current_m_gate)/dt = (m_infinity_P_HVA_calcium_current_m_gate - m_P_HVA_calcium_current_m_gate) / tau_m_P_HVA_calcium_current_m_gate
- d(Ca_conc)/dt = 1 / 1000 * K1 * (i_T_calcium_dependent_potassium_current_z_gate + i_N_calcium_dependent_potassium_current_z_gate + i_P_calcium_dependent_potassium_current_z_gate) - K2 * Ca_conc
- d(z)/dt = (z_infinity - z) / tau_z
- d(m_fast_transient_potassium_current_m_gate)/dt = (m_infinity_fast_transient_potassium_current_m_gate - m_fast_transient_potassium_current_m_gate) / tau_m_fast_transient_potassium_current_m_gate
- d(h_fast_transient_potassium_current_h_gate)/dt = (h_infinity_fast_transient_potassium_current_h_gate - h_fast_transient_potassium_current_h_gate) / tau_h_fast_transient_potassium_current_h_gate
- d(m_hyperpolarization_activated_current_m_gate)/dt = (m_infinity_hyperpolarization_activated_current_m_gate - m_hyperpolarization_activated_current_m_gate) / tau_m_hyperpolarization_activated_current_m_gate
- i_Na = g_Na * m_sodium_current_m_gate^3 * h_sodium_current_h_gate * (V_membrane - E_Na)
- tau_h_sodium_current_h_gate = 3.5 / (exp((V_sodium_current_h_gate + theta_1_sodium_current_h_gate) / sigma_1_sodium_current_h_gate) + exp((-(V_sodium_current_h_gate + theta_1_sodium_current_h_gate)) / sigma_2_sodium_current_h_gate)) + 1
- h_infinity_sodium_current_h_gate = 1 / (1 + exp((V_sodium_current_h_gate + theta_h_sodium_current_h_gate) / sigma_h_sodium_current_h_gate))
- m_infinity_sodium_current_m_gate = 1 / (1 + exp((V_sodium_current_m_gate + theta_m_sodium_current_m_gate) / (-sigma_m_sodium_current_m_gate)))
- i_NaP = g_NaP * m_persistent_sodium_current_m_gate * h_persistent_sodium_current_h_gate * (V_membrane - E_Na)
- h_infinity_persistent_sodium_current_h_gate = 1 / (1 + exp((V_persistent_sodium_current_h_gate + theta_h_persistent_sodium_current_h_gate) / sigma_h_persistent_sodium_current_h_gate))
- m_infinity_persistent_sodium_current_m_gate = 1 / (1 + exp((-(V_persistent_sodium_current_m_gate + theta_m_persistent_sodium_current_m_gate)) / sigma_m_persistent_sodium_current_m_gate))
- i_K = g_K * n^4 * (V_membrane - E_K)
- tau_n = 2.5 / (exp((V_delayed_rectifier_current_n_gate + theta_1_delayed_rectifier_current_n_gate) / sigma_1_delayed_rectifier_current_n_gate) + exp((-(V_delayed_rectifier_current_n_gate + theta_1_delayed_rectifier_current_n_gate)) / sigma_2_delayed_rectifier_current_n_gate)) + 0.01
- n_infinity = 1 / (1 + exp((-(V_delayed_rectifier_current_n_gate + theta_n)) / sigma_n))
- i_leak = g_leak * (V_membrane - E_leak)
- i_T_LVA_calcium_current = g_T * m_LVA_calcium_current_m_gate * h_LVA_calcium_current_h_gate * (V_membrane - E_Ca)
- tau_m_LVA_calcium_current_m_gate = 5 / (exp((V_LVA_calcium_current_m_gate + theta_1_LVA_calcium_current_m_gate) / sigma_1_LVA_calcium_current_m_gate) + exp((-(V_LVA_calcium_current_m_gate + theta_1_LVA_calcium_current_m_gate)) / sigma_2_LVA_calcium_current_m_gate)) + 2
- m_infinity_LVA_calcium_current_m_gate = 1 / (1 + exp((-(V_LVA_calcium_current_m_gate + theta_m_LVA_calcium_current_m_gate)) / sigma_m_LVA_calcium_current_m_gate))
- tau_h_LVA_calcium_current_h_gate = 20 / (exp((V_LVA_calcium_current_h_gate + theta_1_LVA_calcium_current_h_gate) / sigma_1_LVA_calcium_current_h_gate) + exp((-(V_LVA_calcium_current_h_gate + theta_1_LVA_calcium_current_h_gate)) / sigma_1_LVA_calcium_current_h_gate)) + 1
- h_infinity_LVA_calcium_current_h_gate = 1 / (1 + exp((V_LVA_calcium_current_h_gate + theta_h_LVA_calcium_current_h_gate) / sigma_h_LVA_calcium_current_h_gate))
- i_N_N_HVA_calcium_current = g_N * m_N_HVA_calcium_current_m_gate * h_N_HVA_calcium_current_h_gate * (V_membrane - E_Ca)
- m_infinity_N_HVA_calcium_current_m_gate = 1 / (1 + exp((-(V_N_HVA_calcium_current_m_gate + theta_m_N_HVA_calcium_current_m_gate)) / sigma_m_N_HVA_calcium_current_m_gate))
- h_infinity_N_HVA_calcium_current_h_gate = 1 / (1 + exp((V_N_HVA_calcium_current_h_gate + theta_h_N_HVA_calcium_current_h_gate) / sigma_h_N_HVA_calcium_current_h_gate))
- i_P_P_HVA_calcium_current = g_P * m_P_HVA_calcium_current_m_gate * (V_membrane - E_Ca)
- m_infinity_P_HVA_calcium_current_m_gate = 1 / (1 + exp((-(V_P_HVA_calcium_current_m_gate + theta_m_P_HVA_calcium_current_m_gate)) / sigma_m_P_HVA_calcium_current_m_gate))
- i_SK = g_SK * z^2 * (V_membrane - E_K)
- z_infinity = 1 / (1 + (0.003 / Ca_conc)^2)
- i_A = g_A * m_fast_transient_potassium_current_m_gate * h_fast_transient_potassium_current_h_gate * (V_membrane - E_K)
- tau_m_fast_transient_potassium_current_m_gate = 1 / (exp((V_fast_transient_potassium_current_m_gate + theta_1_fast_transient_potassium_current_m_gate) / sigma_1_fast_transient_potassium_current_m_gate) + exp((-(V_fast_transient_potassium_current_m_gate + theta_2)) / sigma_2_fast_transient_potassium_current_m_gate)) + 0.37
- m_infinity_fast_transient_potassium_current_m_gate = 1 / (1 + exp((-(V_fast_transient_potassium_current_m_gate + theta_m_fast_transient_potassium_current_m_gate)) / sigma_m_fast_transient_potassium_current_m_gate))
- h_infinity_fast_transient_potassium_current_h_gate = 1 / (1 + exp((V_fast_transient_potassium_current_h_gate + theta_h_fast_transient_potassium_current_h_gate) / sigma_h_fast_transient_potassium_current_h_gate))
- i_H = g_H * m_hyperpolarization_activated_current_m_gate * (V_membrane - E_H)
- tau_m_hyperpolarization_activated_current_m_gate = 1 / (exp((V_hyperpolarization_activated_current_m_gate + theta_1_hyperpolarization_activated_current_m_gate) / sigma_1_hyperpolarization_activated_current_m_gate) + exp((-(V_hyperpolarization_activated_current_m_gate + theta_1_hyperpolarization_activated_current_m_gate)) / sigma_1_hyperpolarization_activated_current_m_gate)) + 50
- m_infinity_hyperpolarization_activated_current_m_gate = 1 / (1 + exp((V_hyperpolarization_activated_current_m_gate + theta_m_hyperpolarization_activated_current_m_gate) / sigma_m_hyperpolarization_activated_current_m_gate))
- i_app = {i_stimAmplitude if time >= i_stimStart and time <= i_stimEnd; otherwise 0}

Parameters
V_membrane (V) = -71.847 millivolt; C = 0.04 uF; g_Na = 0.7 uS; E_Na = 60 millivolt; V_sodium_current_h_gate (V) millivolt; time_sodium_current_h_gate (time) millisecond; h_sodium_current_h_gate (h) = 0.981; theta_h_sodium_current_h_gate (theta_h) = 44.1 millivolt; sigma_h_sodium_current_h_gate (sigma_h) = 7 millivolt; theta_1_sodium_current_h_gate (theta_1) = 35 millivolt; sigma_1_sodium_current_h_gate (sigma_1) = 4 millivolt; sigma_2_sodium_current_h_gate (sigma_2) = 25 millivolt
V_sodium_current_m_gate (V) millivolt; time_sodium_current_m_gate (time) millisecond; m_sodium_current_m_gate (m) = 0.015; theta_m_sodium_current_m_gate (theta_m) = 36 millivolt; sigma_m_sodium_current_m_gate (sigma_m) = 8.5 millivolt; tau_m_sodium_current_m_gate (tau_m) = 0.1 millisecond; g_NaP = 0.05 uS; V_persistent_sodium_current_h_gate (V) millivolt; time_persistent_sodium_current_h_gate (time) millisecond; h_persistent_sodium_current_h_gate (h) = 0.797; theta_h_persistent_sodium_current_h_gate (theta_h) = 65 millivolt; sigma_h_persistent_sodium_current_h_gate (sigma_h) = 5 millivolt
tau_h_persistent_sodium_current_h_gate (tau_h) = 150 millisecond; V_persistent_sodium_current_m_gate (V) millivolt; time_persistent_sodium_current_m_gate (time) millisecond; m_persistent_sodium_current_m_gate (m) = 0.002; theta_m_persistent_sodium_current_m_gate (theta_m) = 47.1 millivolt; sigma_m_persistent_sodium_current_m_gate (sigma_m) = 4.1 millivolt; tau_m_persistent_sodium_current_m_gate (tau_m) = 0.1 millisecond; g_K = 1.3 uS; E_K = -80 millivolt; V_delayed_rectifier_current_n_gate (V) millivolt; time_delayed_rectifier_current_n_gate (time) millisecond; n = 0.158
theta_n = 30 millivolt; sigma_n = 25 millivolt; theta_1_delayed_rectifier_current_n_gate (theta_1) = 30 millivolt; sigma_1_delayed_rectifier_current_n_gate (sigma_1) = 40 millivolt; sigma_2_delayed_rectifier_current_n_gate (sigma_2) = 50 millivolt; g_leak = 0.005 uS; E_leak = -50 millivolt; g_T = 0.1 uS; E_Ca = 40 millivolt; V_LVA_calcium_current_m_gate (V) millivolt; time_LVA_calcium_current_m_gate (time) millisecond; m_LVA_calcium_current_m_gate (m) = 0.001
theta_m_LVA_calcium_current_m_gate (theta_m) = 38 millivolt; sigma_m_LVA_calcium_current_m_gate (sigma_m) = 5 millivolt; theta_1_LVA_calcium_current_m_gate (theta_1) = 28 millivolt; sigma_1_LVA_calcium_current_m_gate (sigma_1) = 25 millivolt; sigma_2_LVA_calcium_current_m_gate (sigma_2) = 70 millivolt; V_LVA_calcium_current_h_gate (V) millivolt; time_LVA_calcium_current_h_gate (time) millisecond; h_LVA_calcium_current_h_gate (h) = 0.562; theta_h_LVA_calcium_current_h_gate (theta_h) = 70.1 millivolt; sigma_h_LVA_calcium_current_h_gate (sigma_h) = 7 millivolt; theta_1_LVA_calcium_current_h_gate (theta_1) = 70 millivolt; sigma_1_LVA_calcium_current_h_gate (sigma_1) = 65 millivolt
g_N = 0.05 uS; V_N_HVA_calcium_current_m_gate (V) millivolt; time_N_HVA_calcium_current_m_gate (time) millisecond; m_N_HVA_calcium_current_m_gate (m) = 0.001; theta_m_N_HVA_calcium_current_m_gate (theta_m) = 30 millivolt; sigma_m_N_HVA_calcium_current_m_gate (sigma_m) = 6 millivolt; tau_m_N_HVA_calcium_current_m_gate (tau_m) = 5 millisecond; V_N_HVA_calcium_current_h_gate (V) millivolt; time_N_HVA_calcium_current_h_gate (time) millisecond; h_N_HVA_calcium_current_h_gate (h) = 0.649; theta_h_N_HVA_calcium_current_h_gate (theta_h) = 70 millivolt; sigma_h_N_HVA_calcium_current_h_gate (sigma_h) = 3 millivolt
tau_h_N_HVA_calcium_current_h_gate (tau_h) = 25 millisecond; g_P = 0.05 uS; V_P_HVA_calcium_current_m_gate (V) millivolt; time_P_HVA_calcium_current_m_gate (time) millisecond; m_P_HVA_calcium_current_m_gate (m) = 0; theta_m_P_HVA_calcium_current_m_gate (theta_m) = 17 millivolt; sigma_m_P_HVA_calcium_current_m_gate (sigma_m) = 3 millivolt; tau_m_P_HVA_calcium_current_m_gate (tau_m) = 10 millisecond; g_SK = 0.3 uS; V_calcium_dependent_potassium_current_z_gate (V) millivolt; time_calcium_dependent_potassium_current_z_gate (time) millisecond; i_T_calcium_dependent_potassium_current_z_gate (i_T) nanoA
i_N_calcium_dependent_potassium_current_z_gate (i_N) nanoA; i_P_calcium_dependent_potassium_current_z_gate (i_P) nanoA; z = 0; K1 = -500 uM per nanocoulomb; K2 = 0.04 per ms; Ca_conc = 0.0604 uM; tau_z = 1 millisecond; g_A = 1 uS; V_fast_transient_potassium_current_m_gate (V) millivolt; time_fast_transient_potassium_current_m_gate (time) millisecond; m_fast_transient_potassium_current_m_gate (m) = 0.057; theta_m_fast_transient_potassium_current_m_gate (theta_m) = 27 millivolt
sigma_m_fast_transient_potassium_current_m_gate (sigma_m) = 16 millivolt; theta_1_fast_transient_potassium_current_m_gate (theta_1) = 40 millivolt; theta_2 = 74 millivolt; sigma_1_fast_transient_potassium_current_m_gate (sigma_1) = 5 millivolt; sigma_2_fast_transient_potassium_current_m_gate (sigma_2) = 7.5 millivolt; V_fast_transient_potassium_current_h_gate (V) millivolt; time_fast_transient_potassium_current_h_gate (time) millisecond; h_fast_transient_potassium_current_h_gate (h) = 0.287; theta_h_fast_transient_potassium_current_h_gate (theta_h) = 80 millivolt; sigma_h_fast_transient_potassium_current_h_gate (sigma_h) = 11 millivolt; tau_h_fast_transient_potassium_current_h_gate (tau_h) = 20 millisecond; g_H = 0.005 uS
E_H = -38.8 millivolt; V_hyperpolarization_activated_current_m_gate (V) millivolt; time_hyperpolarization_activated_current_m_gate (time) millisecond; m_hyperpolarization_activated_current_m_gate (m) = 0.182; theta_m_hyperpolarization_activated_current_m_gate (theta_m) = 79.8 millivolt; sigma_m_hyperpolarization_activated_current_m_gate (sigma_m) = 5.3 millivolt; theta_1_hyperpolarization_activated_current_m_gate (theta_1) = 70 millivolt; sigma_1_hyperpolarization_activated_current_m_gate (sigma_1) = 11 millivolt; i_stimStart = 10 millisecond; i_stimEnd = 11 millisecond; i_stimAmplitude = 10 nanoA

This is Purvis2005_IonicCurrentModel (BioModels MODEL7980735163).

Publication: PMID 15653786

This a model from the article:
Ionic current model of a hypoglossal motoneuron.
Purvis LK, Butera RJ. J Neurophysiol. 2005:93(2):723-33. 18068197 ,
Abstract:
We have developed a single-compartment, electrophysiological, hypoglossal motoneuron (HM) model based primarily on experimental data from neonatal rat HMs. The model is able to reproduce the fine features of the HM action potential: the fast afterhyperpolarization, the afterdepolarization, and the medium-duration afterhyperpolarization (mAHP). The model also reproduces the repetitive firing properties seen in neonatal HMs and replicates the neuron's response to pharmacological experiments. The model was used to study the role of specific ionic currents in HM firing and how variations in the densities of these currents may account for age-dependent changes in excitability seen in HMs. By varying the density of a fast inactivating calcium current, the model alternates between accelerating and adapting firing patterns. Modeling the age-dependent increase in H current density accounts for the decrease in mAHP duration observed experimentally, but does not fully account for the decrease in input resistance. An increase in the density of the voltage-dependent potassium currents and the H current is required to account for the decrease in input resistance. These changes also account for the age-dependent decrease in action potential duration.
This model was taken from the CellML repository and automatically converted to SBML.
The original model was: purvis, butera, (2005) - version03
The original CellML model was created by:
Nunns, Geoffrey, Rogan
The University of Auckland
Auckland Bioengineering Institute